Curated chemical-gene interactions, Comparative Toxicogenomics Database
Organism: Mesocricetus auratus

Interactions in context:
- [GIP protein co-treated with Glucose co-treated with 1-Methyl-3-isobutylxanthine] results in increased abundance of the compound (PMID 9202216)
- triphenyltin chloride inhibits the reaction [[GIP protein co-treated with Glucose co-treated with 1-Methyl-3-isobutylxanthine] results in increased abundance of the compound] (PMID 9202216)

Compound: Cyclic AMP (MeSH D000242)
